Regulated entity: G6P
Type: protein family
Organism: Homo sapiens
Identifier: SIGNOR-PF81
Members: G6PC1, G6PC3, G6PC2

Curated causal relations that act on it:
- metformin (chemical) increases the expression of G6P (protein family) (indirect).
  Evidence (PMID 17909097; Homo sapiens; inferred from family member): In this study, we found that metformin increased shp gene expression via ampk activation and inhibited the expression of the hepatic gluconeogenic genes pepck and g6pase via upregulation of shp.
- CREB1 (Cyclic AMP-responsive element-binding protein 1) up-regulates the quantity of G6P (protein family) by transcriptional regulation.
  Evidence (PMID 26652733; Homo sapiens; inferred from family member): Further, CRTC2 is required for the glucocorticoid-associated cooperative mRNA expression of the glucose-6-phosphatase, a rate-limiting enzyme for hepatic gluconeogenesis, by facilitating the attraction of GR and itself to its promoter region already occupied by CREB
- CRTC2 (CREB-regulated transcription coactivator 2) up-regulates the quantity of G6P (protein family) by transcriptional regulation.
  Evidence (PMID 26652733; Pongo pygmaeus, HeLa cell; inferred from family member): Further, CRTC2 is required for the glucocorticoid-associated cooperative mRNA expression of the glucose-6-phosphatase, a rate-limiting enzyme for hepatic gluconeogenesis, by facilitating the attraction of GR and itself to its promoter region already occupied by CREB
- FOXO (protein family: FOXO6, FOXO3, FOXO4, FOXO1) increases the expression of G6P (protein family) by transcriptional regulation (indirect).
  Evidence (PMID 16308421; Homo sapiens; inferred from family member): In the gk gene regulation, foxo1 represses hnf-4-potentiated transcription of the gene, whereas it synergizes with hnf-4 in activating the g6pase gene transcription.
- FOXO1 (Forkhead box protein O1) increases the expression of G6P (protein family) by transcriptional regulation (indirect).
  Evidence (PMID 16308421; Homo sapiens; inferred from family member): In the gk gene regulation, foxo1 represses hnf-4-potentiated transcription of the gene, whereas it synergizes with hnf-4 in activating the g6pase gene transcription.
- HNF4A (Hepatocyte nuclear factor 4-alpha) increases the expression of G6P (protein family) by transcriptional regulation (indirect).
  Evidence (PMID 16308421; Homo sapiens; inferred from family member): In the gk gene regulation, foxo1 represses hnf-4-potentiated transcription of the gene, whereas it synergizes with hnf-4 in activating the g6pase gene transcription.
- NR0B2 (Nuclear receptor subfamily 0 group B member 2) increases the expression of G6P (protein family) by transcriptional regulation (indirect).
  Evidence (PMID 17909097; Homo sapiens; inferred from family member): As shown in fig. 3a, metformin (0.5 to 2 mmol/l) induced shp gene expression and repressed the camp/dex-induced expression of pepck and g6pase in a dose-dependent manner in h4iie cells
- NR3C1 (Glucocorticoid receptor) up-regulates the quantity of G6P (protein family) by transcriptional regulation.
  Evidence (PMID 26652733; Pongo pygmaeus, HeLa cell; inferred from family member): Further, CRTC2 is required for the glucocorticoid-associated cooperative mRNA expression of the glucose-6-phosphatase, a rate-limiting enzyme for hepatic gluconeogenesis, by facilitating the attraction of GR and itself to its promoter region already occupied by CREB
- PRKAA1 (5'-AMP-activated protein kinase catalytic subunit alpha-1) represses the expression of G6P (protein family) by transcriptional regulation (indirect).
  Evidence (PMID 21892142; Homo sapiens; inferred from family member): Collectively, these findings suggest ampk suppresses glucose production through two transcriptional effects:reduced expression of creb targets via crtc inactivation and reduced expression of foxo target genes via class iia hdac inactivation